Rab7: innate immunity interactions
Curated in InnateDB. Organism: Mus musculus.

Eed interacts with Rab7 (physical association). coimmunoprecipitation, stem cell, embryo, PMID 24457600; affinity chromatography technology, PMID 24457600